# Protein L-isoaspartate methyl ester
KEGG compound C04311
Also called: Protein L-isoaspartate alpha-methyl ester

Properties
* Formula: C6H8N2O4R2

Reactions
* S-Adenosyl-L-methionine + Protein L-isoaspartate <=> S-Adenosyl-L-homocysteine + Protein L-isoaspartate methyl ester (R04190, EC 2.1.1.77)

Comment
* Generic compound in reaction hierarchy

Cross-references
* PubChem: 6969
* ChEBI: 8534
